Module: Type II polyketide backbone biosynthesis, acyl-CoA + malonyl-CoA => polyketide
KEGG module M00778
Class: Pathway modules > Biosynthesis of terpenoids and polyketides > Type II polyketide biosynthesis

[Reaction steps]
1) Malonyl-CoA => 3,5,7,9,11,13,15-Heptaoxo-hexadecanoyl-[acp]. 8 Malonyl-CoA + Acyl-carrier protein <=> 3,5,7,9,11,13,15-Heptaoxo-hexadecanoyl-[acp] + 8 CO2 + 8 CoA (R09258, EC 2.3.1.-); catalysed by minimal PKS ketosynthase (KS/KS alpha) (actI1, oxyA, K05551), minimal PKS chain-length factor (CLF/KS beta) (actI2, oxyB, K05552), minimal PKS acyl carrier protein (actI3, oxyC, K05553).
2) 3,5,7,9,11,13,15-Heptaoxo-hexadecanoyl-[acp] => 7,9,12-Octaketide intermediate 1. 3,5,7,9,11,13,15-Heptaoxo-hexadecanoyl-[acp] <=> 7,9,12-Octaketide intermediate 1 (R09259); catalysed by minimal PKS ketosynthase (KS/KS alpha) (actI1, oxyA, K05551), minimal PKS chain-length factor (CLF/KS beta) (actI2, oxyB, K05552), minimal PKS acyl carrier protein (actI3, oxyC, K05553).
3) 7,9,12-Octaketide intermediate 1 => 7,9,12-Octaketide intermediate 2. 7,9,12-Octaketide intermediate 1 + NADPH + H+ <=> 7,9,12-Octaketide intermediate 2 + NADP+ (R09262, EC 1.1.1.-); catalysed by ketoreductase (actIII, oxyJ, K12420).
4) 7,9,12-Octaketide intermediate 2 => 7,9,12-Octaketide intermediate 3. 7,9,12-Octaketide intermediate 2 <=> 7,9,12-Octaketide intermediate 3 + 2 H2O (R09265, EC 4.2.1.-); catalysed by aromatase (actVII, K05554).
5) 7,9,12-Octaketide intermediate 3 => Octaketide bicyclic intermediate. 7,9,12-Octaketide intermediate 3 <=> Octaketide bicyclic intermediate + H2O (R09305, EC 4.-.-.-); catalysed by cyclase (actIV, K05555).
6) From the substrate of step 1: Malonamoyl-[acyl-carrier protein] + Malonyl-CoA => 18-Carbamoyl-3,5,7,9,11,13,15,17-octaoxooctadecanoyl-[acp]. Malonamoyl-[acyl-carrier protein] + 8 Malonyl-CoA <=> 18-Carbamoyl-3,5,7,9,11,13,15,17-octaoxooctadecanoyl-[acp] + 8 CO2 + 8 CoA (R11516, EC 2.3.1.260); catalysed by minimal PKS ketosynthase (KS/KS alpha) (actI1, oxyA, K05551), minimal PKS chain-length factor (CLF/KS beta) (actI2, oxyB, K05552), minimal PKS acyl carrier protein (actI3, oxyC, K05553).
7) 18-Carbamoyl-3,5,7,9,11,13,15,17-octaoxooctadecanoyl-[acp] => C-9 Reduced nonaketamide. 18-Carbamoyl-3,5,7,9,11,13,15,17-octaoxooctadecanoyl-[acp] + NADPH + H+ <=> C-9 Reduced nonaketamide + NADP+ (R06642, EC 1.1.1.-); catalysed by ketoreductase (actIII, oxyJ, K12420).
8) C-9 Reduced nonaketamide => Nonaketamide monocyclic intermediate. C-9 Reduced nonaketamide <=> Nonaketamide monocyclic intermediate + 2 H2O (R09187, EC 4.2.1.-); catalysed by bifunctional cyclase/aromatase (oxyK, K14249).
9) Nonaketamide monocyclic intermediate => Nonaketamide tricyclic intermediate. Nonaketamide monocyclic intermediate <=> Nonaketamide tricyclic intermediate (R09188); catalysed by cyclase (oxyN, snoaM, K14250).
10) From the substrate of step 6: Malonyl-CoA => 3,5,7,9,11,13,15,17,19-Nonaoxo-eicosanoyl-[acp]. 10 Malonyl-CoA + Acyl-carrier protein <=> 3,5,7,9,11,13,15,17,19-Nonaoxo-eicosanoyl-[acp] + 10 CO2 + 10 CoA (R06643, EC 2.3.1.235, 2.3.1.-); catalysed by minimal PKS ketosynthase (KS/KS alpha) (actI1, oxyA, K05551), minimal PKS chain-length factor (CLF/KS beta) (actI2, oxyB, K05552), minimal PKS acyl carrier protein (actI3, oxyC, K05553).
11) 3,5,7,9,11,13,15,17,19-Nonaoxo-eicosanoyl-[acp] => 7,9,12-Decaketide intermediate 1. 3,5,7,9,11,13,15,17,19-Nonaoxo-eicosanoyl-[acp] <=> 7,9,12-Decaketide intermediate 1 (R09260).
12) 7,9,12-Decaketide intermediate 1 => 7,9,12-Decaketide intermediate 2. 7,9,12-Decaketide intermediate 1 + NADPH + H+ <=> 7,9,12-Decaketide intermediate 2 + NADP+ (R09263, EC 1.1.1.-); catalysed by ketoreductase (actIII, oxyJ, K12420).
13) 7,9,12-Decaketide intermediate 2 => 7,9,12-Decaketide intermediate 3. 7,9,12-Decaketide intermediate 2 <=> 7,9,12-Decaketide intermediate 3 + 2 H2O (R09266, EC 4.2.1.-); catalysed by bifunctional aromatase (cyclase/dehydratase) (snoaE, aknE1, K15884).
14) 7,9,12-Decaketide intermediate 3 => Deoxynogalonate. 7,9,12-Decaketide intermediate 3 <=> Deoxynogalonate (R09325); catalysed by cyclase (oxyN, snoaM, K14250).
15) From the product of step 10: 3,5,7,9,11,13,15,17,19-Nonaoxo-eicosanoyl-[acp] => 7,12-Decaketide intermediate 1. 3,5,7,9,11,13,15,17,19-Nonaoxo-eicosanoyl-[acp] <=> 7,12-Decaketide intermediate 1 + H2O (R09268, EC 4.2.1.-); catalysed by C7-C12 aromatase (ARO/CYC) (mtmQ, K15885).
16) 7,12-Decaketide intermediate 1 => Decaketide tricyclic intermediate. 7,12-Decaketide intermediate 1 <=> Decaketide tricyclic intermediate (R09350); catalysed by cyclase (oxyN, snoaM, K14250).
17) From the product of step 10: 3,5,7,9,11,13,15,17,19-Nonaoxo-eicosanoyl-[acp] => 9,14-Decaketide intermediate 1. 3,5,7,9,11,13,15,17,19-Nonaoxo-eicosanoyl-[acp] <=> 9,14-Decaketide intermediate 1 + 2 H2O (R09269, EC 2.3.1.235, 4.2.1.-); catalysed by multifunctional cyclase / dehydratase / O-methyltransferase (tcmN, K15886).

[Required orthologs, block by block]
1) complex of minimal PKS ketosynthase (KS/KS alpha) (actI1, oxyA, K05551) + minimal PKS chain-length factor (CLF/KS beta) (actI2, oxyB, K05552) + minimal PKS acyl carrier protein (actI3, oxyC, K05553)
2) optionally ketoreductase (actIII, oxyJ, K12420)
3) [aromatase (actVII, K05554) or bifunctional cyclase/aromatase (oxyK, K14249) or bifunctional aromatase (cyclase/dehydratase) (snoaE, aknE1, K15884) or C7-C12 aromatase (ARO/CYC) (mtmQ, K15885)], then [[cyclase (actIV, K05555) or cyclase (oxyN, snoaM, K14250)] or multifunctional cyclase / dehydratase / O-methyltransferase (tcmN, K15886)]

[Logical definition]
K05551+K05552+K05553 -K12420 ((K05554,K14249,K15884,K15885) (K05555,K14250),K15886)

[Pathways]
  Tetracycline biosynthesis (map00253)
  Biosynthesis of type II polyketide backbone (map01056)
  Metabolic pathways (map01100)
  Biosynthesis of secondary metabolites (map01110)
